Candidate Homo sapiens genes, from OCR of the figure and alias matching: CGAS, TRIM41, EIF2A, TXNRD1, IRF3, ACTR2

Caption: Activation and regulation mechanisms of STING‐induced cellular senescence. Chromatin fragments, oxidative stress, mitochondrial dysfunction (leading to mtDNA release), and retroviruses can trigger cGAS‐STING‐mediated cellular senescence and SASPs. Several regulators are involved in the regulation of STING‐induced senescence. Nuclear cGAS promotes TRIM41‐mediated ubiquitination and degradation of ORF2p, thus inhibiting LINE1 retrotransposition to maintain genome stability. TXNRD1 is a cytoplasmic chromatin fragment‐localized protein that promotes cGAS activity. YAP/TAZ directly regulates lamin B1 and ACTR2 transcription to prevent the release of nuclear DNA fragments. Non‐canonical pathways are involved in the cGAS‐STING‐mediated induction of SASPs. IRF3 interacts with RB to block RB hyperphosphorylation and E2F transcription, thus promoting senescence. In addition, STING/PERK/eIF2α signaling and STING/PERK/NF‐κB signaling also participate in STING‐induced cellular senescence. ACTR2, actin‐related protein 2; cGAS, cyclic GMP‐AMP synthase; E2F, early 2 factor; eIF2α, eukaryotic initiation factor 2 alpha; IRF3, IFN regulatory factor 3; LINE1, long interspersed nuclear element‐1; mtDNA, mitochondrial DNA; NF‐κB, nuclear transcription factor‐kappa B; ORF2p, open reading frame 2 protein; PERK, protein kinase RNA‐like endoplasmic reticulum kinase; RB, retinoblastoma protein; SASPs, senescence‐associated secretory phenotypes; STING, stimulator of interferon gene; TRIM41, tripartite motif‐containing protein 41; TXNRD1, thioredoxin reductase 1; Ub, ubiquitination; YAP/TAZ, Yes‐associated protein/Transcriptional coactivator with PDZ‐binding motif
Paper: Breaking barriers: The cGAS‐STING pathway as a novel frontier in cancer immunotherapy. Yuheng Yan, et al. Cancer Commun (Lond). 2025 Nov;45(11). PMC12629869, F6
Pathway figure: Activation and regulation mechanisms of STING‐induced cellular senescence
